A KEGG ortholog group

[Reactions catalysed]
* 5-Deoxystrigol <=> Sorgomol (R13559)

[Pathways]
* Carotenoid biosynthesis (map00906)

[Functional classification]
* KEGG Orthology (KO) > Brite Hierarchies > Protein families: metabolism > Cytochrome P450
* Cytochrome P450 > Cytochrome P450, plant type > CYP728 family

The ortholog described above: sorgomol synthase
KEGG ortholog K28538
Symbol: CYP728B35

[References]
* Wakabayashi T et al. Identification and characterization of sorgomol synthase in sorghum strigolactone  biosynthesis. Plant Physiol 185:902-913 (2021) doi:10.1093/plphys/kiaa113
